Relations of Homo sapiens GRASLND in Comparative Toxicogenomics Database, through Pathway Commons

GRASLND is affected by propofol [PMID 35238236]; rotenone [PMID 29955902]; valproic acid [PMID 25979313].